One subsystem of Ankrah2021 - Genome scale metabolic model of Drosophila gut microbe Acetobacter pomorum (BioModels MODEL2002040003), a genome-scale metabolic model of Acetobacter pomorum: 18 reactions and 51 genes.

1. Inorganic diphosphatase, EC 3.6.1.1
   H2O + Diphosphate → H+ + 2 Phosphate  (cytoplasm)
   Genes: ApDm4_1723

2. ATP synthase (four protons for one ATP) (periplasm), EC 3.6.3.14
   ADP [cytoplasm] + 4 H+ [periplasm] + Phosphate [cytoplasm] → ATP [cytoplasm] + H2O [cytoplasm] + 3 H+ [cytoplasm]
   Genes: ApDm4_2436 and ApDm4_2434 and ApDm4_2433 and ApDm4_1330 and ApDm4_1331 and ApDm4_1332 and ApDm4_1333 and ApDm4_1334 and ApDm4_2435 and ApDm4_2432

3. Cytochrome oxidase bo3 (ubiquinol-8: 4 protons) (periplasm)
   4 H+ [cytoplasm] + 0.5 O2 [cytoplasm] + Ubiquinol-8 [cytoplasm] → H2O [cytoplasm] + 4 H+ [periplasm] + Ubiquinone-8 [cytoplasm]
   Genes: ApDm4_2461 and ApDm4_2462 and ApDm4_2463 and ApDm4_2464

4. Cytochrome oxidase bd (ubiquinol-8: 2 protons), EC 1.10.3.-
   2 H+ [cytoplasm] + 0.5 O2 [cytoplasm] + Ubiquinol-8 [cytoplasm] → H2O [cytoplasm] + 2 H+ [periplasm] + Ubiquinone-8 [cytoplasm]
   Genes: ApDm4_2464 or ApDm4_2462 or ApDm4_2461 or ApDm4_2463 or ApDm4_0295 or ApDm4_0330 or ApDm4_0294 or ApDm4_1857 or ApDm4_2505 or ApDm4_2290 or ApDm4_2291 or ApDm4_0296 or ApDm4_0552 or ApDm4_0551 or ApDm4_0297

5. NADH dehydrogenase (ubiquinone-8 ), EC 1.6.99.3
   H+ + NADH + Ubiquinone-8 → NAD+ + Ubiquinol-8  (cytoplasm)
   Genes: ApDm4_1262 or ApDm4_0193 or ApDm4_2731

6. NADH dehydrogenase (demethylmenaquinone-8 & 0 protons), EC 1.6.99.3
   2-Demethylmenaquinone 8 + H+ + NADH → 2-Demethylmenaquinol 8 + NAD+  (cytoplasm)
   Genes: ApDm4_1262 or ApDm4_2731 or ApDm4_0193

7. NADH dehydrogenase (ubiquinone-8 & 3 protons) (periplasm), EC 1.6.5.3
   4 H+ [cytoplasm] + NADH [cytoplasm] + Ubiquinone-8 [cytoplasm] → 3 H+ [periplasm] + NAD+ [cytoplasm] + Ubiquinol-8 [cytoplasm]
   Genes: ApDm4_1643 and ApDm4_1647 and ApDm4_1644 and ApDm4_1653 and ApDm4_1650 and ApDm4_1642 and ApDm4_1651 and ApDm4_2573 and ApDm4_1649 and ApDm4_1641 and ApDm4_1646 and ApDm4_1645 and ApDm4_1648 and ApDm4_1652

8. NADH dehydrogenase (demethylmenaquinone-8 & 3 protons) (periplasm), EC 1.6.5.3
   2-Demethylmenaquinone 8 [cytoplasm] + 4 H+ [cytoplasm] + NADH [cytoplasm] → 2-Demethylmenaquinol 8 [cytoplasm] + 3 H+ [periplasm] + NAD+ [cytoplasm]
   Genes: ApDm4_1643 and ApDm4_1647 and ApDm4_1644 and ApDm4_1653 and ApDm4_1650 and ApDm4_1642 and ApDm4_1651 and ApDm4_2573 and ApDm4_1649 and ApDm4_1641 and ApDm4_1646 and ApDm4_1645 and ApDm4_1648 and ApDm4_1652

9. Thioredoxin reductase (NADPH), EC 1.8.1.9
   H+ + NADPH + Oxidized thioredoxin → NADP+ + Reduced thioredoxin  (cytoplasm)
   Genes: ApDm4_2701 or ApDm4_1592

10. Hydrogenase (ubiquinone-8: 2 protons) (periplasm), EC 1.10.3.-
   H2 [cytoplasm] + 2 H+ [cytoplasm] + Ubiquinone-8 [cytoplasm] → 2 H+ [periplasm] + Ubiquinol-8 [cytoplasm]
   Genes: ApDm4_0330 and ApDm4_0295 and ApDm4_2536

11. NAD(P) transhydrogenase (periplasm), EC 1.6.1.2, 1.6.1.1
   2 H+ [periplasm] + NADH [cytoplasm] + NADP+ [cytoplasm] → 2 H+ [cytoplasm] + NAD+ [cytoplasm] + NADPH [cytoplasm]
   Genes: (ApDm4_1862 and (ApDm4_1860 or ApDm4_1861)) or ApDm4_1790

12. NAD transhydrogenase, EC 1.6.1.2
   NAD+ + NADPH → NADH + NADP+  (cytoplasm)
   Genes: ApDm4_1862 and ApDm4_1860

13. Polyphosphate kinase, EC 2.7.4.1
   ATP + Diphosphate → ADP + Inorganic triphosphate  (cytoplasm)
   Genes: ApDm4_0962

14. Polyphosphate kinase, EC 2.7.4.1
   ATP + Phosphate → ADP + Diphosphate  (cytoplasm)
   Genes: ApDm4_0962

15. Succinate dehydrogenase (irreversible), EC 1.3.99.1
   Ubiquinone-8 + Succinate → Fumarate + Ubiquinol-8  (cytoplasm)

16. CYTBD2, EC 1.10.3.-
   2 H+ [cytoplasm] + Menaquinol 8 [cytoplasm] + 0.5 O2 [cytoplasm] → H2O [cytoplasm] + 2 H+ [periplasm] + Menaquinone 8 [cytoplasm]
   Genes: ApDm4_2505 or ApDm4_2290 or ApDm4_2464 or ApDm4_0295 or ApDm4_0330 or ApDm4_2291 or ApDm4_2462 or ApDm4_0294 or ApDm4_1857 or ApDm4_2461 or ApDm4_2463

17. NADH dehydrogenase (menaquinone-8 & 0 protons), EC 1.6.99.3
   H+ + Menaquinone 8 + NADH → Menaquinol 8 + NAD+  (cytoplasm)
   Genes: ApDm4_2731 or ApDm4_0193 or ApDm4_1262

18. NADH dehydrogenase (menaquinone-8 & 3 protons) (periplasm), EC 1.6.5.3
   4 H+ [cytoplasm] + Menaquinone 8 [cytoplasm] + NADH [cytoplasm] → 3 H+ [periplasm] + Menaquinol 8 [cytoplasm] + NAD+ [cytoplasm]
   Genes: ApDm4_1643 and ApDm4_1647 and ApDm4_1644 and ApDm4_1653 and ApDm4_1650 and ApDm4_1642 and ApDm4_1651 and ApDm4_2573 and ApDm4_1649 and ApDm4_1641 and ApDm4_1646 and ApDm4_1645 and ApDm4_1648 and ApDm4_1652

Genes: ApDm4_1723, ApDm4_2436, ApDm4_2434, ApDm4_2433, ApDm4_1330, ApDm4_1331, ApDm4_1332, ApDm4_1333, ApDm4_1334, ApDm4_2435, ApDm4_2432, ApDm4_2461, ApDm4_2462, ApDm4_2463, ApDm4_2464, ApDm4_0295, ApDm4_0330, ApDm4_0294, ApDm4_1857, ApDm4_2505, ApDm4_2290, ApDm4_2291, ApDm4_0296, ApDm4_0552, ApDm4_0551, ApDm4_0297, ApDm4_1262, ApDm4_0193, ApDm4_2731, ApDm4_1643, ApDm4_1647, ApDm4_1644, ApDm4_1653, ApDm4_1650, ApDm4_1642, ApDm4_1651, ApDm4_2573, ApDm4_1649, ApDm4_1641, ApDm4_1646, ApDm4_1645, ApDm4_1648, ApDm4_1652, ApDm4_2701, ApDm4_1592, ApDm4_2536, ApDm4_1862, ApDm4_1860, ApDm4_1861, ApDm4_1790, ApDm4_0962

Subsystem: Oxidative Phosphorylation